Text mining of the figure suggests these Homo sapiens genes: PANX1, TRPV1, DIP

Caption: Schematic diagram of the proposed interface between mechanostimulation and biological signaling at acupoint. Manual acupuncture at acupoints causes tissue traction during manipulation and results in the activation of mechanosensitive TRPV1 on the cell membrane. This leads to two parallel sensing pathways: the neural and the non-neural cell initiated sensing pathways. (A) In the former, TRPV1 of nerves is stimulated after traction, which generates an action potential after channel opening. It is also possible that increased intracellular calcium leads to ATP release by hemichannels to the extracellular matrix (ECM) after TRPV1 stimulation. The released ATP acts in an autocrine manner and results in self-stimulation (neuron) by purinergic receptors (P2Y or P2X). (B) In the latter, TRPV1 on muscle fibers or fibroblasts is activated and increases calcium influx leading to ATP release to the ECM. The released ATP then activates purinergic receptors on nearby cells (another muscle fiber or fibroblast). This increases intracellular calcium again and another ATP is released. The chain-like paracrine process of ATP release and calcium signaling is named calcium wave propagation (CWP). As in other circumstances, non-neural cells can pass on message to neurons via CWP after traveling for a certain distance. The occurrence of antinociceptive regulation requires that these pathways activate noxious stimulus-induced analgesia (NSIA), either spinally (by inhibitory interneurons) or supraspinally [by the nucleus accumbens and descending inhibitory pathway (DIP)]. This hypothesis is supported by previous reports: ATP release during acupuncture (Goldman et al. [] and Takano et al. []); CWP during acupuncture in non-neural cells (Li et al. []); signaling from non-neural cells to neurons via CWP (Furuya et al. [] and Koizumi et al. []); and numerous reports on CWP and NSIA. Abbreviations: pannexin 1 (PanX 1); connexin 43 (Cx 43); noxious stimulus-induced analgesia (NSIA); descending inhibitory pathway (DIP).
Paper: Abundant expression and functional participation of TRPV1 at Zusanli acupoint (ST36) in mice: mechanosensitive TRPV1 as an “acupuncture-responding channel”. Shu-Yih Wu, et al. BMC Complement Altern Med. 2014;14:96-96. PMC3984709, F9
Pathway figure: Schematic diagram of the proposed interface between mechanostimulation and biological signaling at acupoint
